Organism: Danio rerio
Source: miRTarBase
Content: experimentally tested microRNA to target interactions; genes are those of the organism named

Repressed targets with strong evidence (1):
- hoxb3a (homeobox B3a): phenotypic sensor assay; PMID 18167555

microRNA: dre-miR-10b-5p
